microRNA: hsa-miR-4674
Species: Homo sapiens
Database: miRTarBase
Content: experimentally tested microRNA to target interactions; genes are those of the organism named

Repressed targets with strong evidence (1):
- SNCG (synuclein gamma): Luciferase reporter assay, qRT-PCR, Western blot (site UUCCAAAUAAAACUUGAGCCCAC); PMID 24040069

Weak evidence from HITS-CLIP, PMID 19536157 (4):
GDE1 ITPKB DAO SPA17

Weak evidence from HITS-CLIP, PMID 23313552 (1):
B4GALT7

Weak evidence from HITS-CLIP, PMID 23706177 (1):
- TMEM120B (transmembrane protein 120B)

Weak evidence from HITS-CLIP, PMID 23824327 (23):
ZNF785, PHAX, RIPOR2, CHST3, PPM1N, TIMM8A, DRAXIN, IPCEF1, RUSC2, PRKAR2A, SBNO1, HIP1, ADK, EXOSC2, ZMAT1, NPTX1, METTL27, MGST3, PRPSAP1, BDP1, SLC6A8, IFT38, LAX1

Weak evidence from PAR-CLIP, PMID 20371350 (3):
- TUBB2A (tubulin beta 2A class IIa)
- ID4 (inhibitor of DNA binding 4)
- CC2D1B (coiled-coil and C2 domain containing 1B)

Weak evidence from PAR-CLIP, PMID 21572407 (5):
G3BP1, PLIN5, PNRC2, SRSF9, UBE2D2

Weak evidence from PAR-CLIP, PMID 23446348 (3):
GPX1 F2 H1-4

Weak evidence from PAR-CLIP, PMID 23592263 (7):
EDARADD, EIF5AL1, FDX1, MEN1, SETD5, TRIM44, ZNF875

Weak evidence from PAR-CLIP, PMID 26701625 (5):
ARHGDIA, BAP1, EREG, INAFM1, LMNB2

Weak evidence from PAR-CLIP, PMID 27292025 (1):
- NTMT1 (N-terminal Xaa-Pro-Lys N-methyltransferase 1)
